Richards2016 - Genome-scale metabolic reconstruction of Methanococcus maripaludis (iMR539) (BioModels BIOMD0000001099): Methylglyoxal Metabolism
Organism: Methanococcus maripaludis
9 reactions and 3 genes.

- H2O + NAD + Glyoxalate <-> 2 H+ + NADH + Oxalate in the cytosol. aldehyde dehydrogenase (glyoxylate, NAD), no gene assigned.
- H2O + D-fructose-1,6-bisphosphate <-> H+ + Phosphate + D-fructose-1-phosphate in the cytosol. D-Fructose 1,6-bisphosphate phosphohydrolase (EC 3.1.3.68), no gene assigned.
- Phosphate + D-fructose-1-phosphate -> Glycerone-phosphate + Glyceraldehyde3-phosphate in the cytosol. D-Fructose-6-phosphate D-glyceraldehyde-3-phosphate-lyase, encoded by MMP0293.
- Pyruvate + Formaldehyde <-> CO2 + Glycerone-phosphate in the cytosol. Glycerone-phosphate synthase, encoded by MMP0142.
- Glyceraldehyde3-phosphate <-> Phosphate + 2-Oxopropanal in the cytosol. 2-Oxopropanal synthase, encoded by MMP0687.
- D-fructose-1,6-bisphosphate + 2-Oxopropanal -> Glyceraldehyde3-phosphate + 6-deoxy-5-ketofructose 1-phosphate in the cytosol. 6-Deoxy-5-ketofructose-1-phosphate synthase (Fructose-1,6-bisphosphate utilizing), encoded by MMP0293.
- D-fructose-1-phosphate + 2-Oxopropanal -> Glyceraldehyde3-phosphate + 6-deoxy-5-ketofructose 1-phosphate in the cytosol. 6-Deoxy-5-ketofructose-1-phosphate synthase (Fructose-1-phosphate utilizing), encoded by MMP0293.
- NADP + L-Lactaldehyde <-> H+ + NADPH + 2-Oxopropanal in the cytosol. (S)-Lactaldehyde:NADP+ oxidoreductase (EC 1.2.1.49), no gene assigned.
- Coenzyme F420 + L-Lactaldehyde -> H+ + Reduced coenzyme F420 + 2-Oxopropanal in the cytosol. (S)-Lactaldehyde:F420 oxidoreductase, no gene assigned.